Target: DUSP23
Organism: Homo sapiens
Identifier: Q9BVJ7
Protein name: Dual specificity protein phosphatase 23

Regulation collected from pathway and interaction resources:
- AR (Androgen receptor) regulates transcription of DUSP23 [HTRIdb; PMID 20610535]
- Binding partners, no direction known: EXOSC8 [HINT, HuRI, IntAct; PMID 25910212, 25416956, 32296183]; RPL8 [HPRD, SPIKE; PMID 16169070]

Intercellular roles and location: intracellular